Pathway: GMP biosynthesis via salvage pathway
Organism: Salmonella typhimurium (strain LT2 / SGSC1412 / ATCC 700720)

Class: Purine metabolism

Sub-pathway: GMP from guanine
Step 1 of 1: Xanthine-guanine phosphoribosyltransferase, gene gpt (STM0317), UniProt P0A277, EC 2.4.2.-, 2.4.2.22
  guanine + 5-phospho-alpha-D-ribose 1-diphosphate => GMP + diphosphate [RHEA:25424]
  xanthine + 5-phospho-alpha-D-ribose 1-diphosphate => XMP + diphosphate [RHEA:10800]
  hypoxanthine + 5-phospho-alpha-D-ribose 1-diphosphate => IMP + diphosphate [RHEA:17973]
  Cofactors: Mg(2+)
  Location: Cell inner membrane; Peripheral membrane protein
  Evidence for the pathway: by sequence model
